Data on one enzyme class from the literature (BRENDA)
Reaction: 2 ATP + N2-citryl-N6-acetyl-N6-hydroxy-L-lysine + N6-acetyl-N6-hydroxy-L-lysine + H2O = 2 ADP + 2 phosphate + aerobactin

Natural substrates and products:
- 2 ATP + citrate + N6-acetyl-N6-hydroxy-L-lysine + H2O -> 2 ADP + 2 phosphate + N2-citryl-N6-acetyl-N6-hydroxy-L-lysine (the enzyme is involved in biosynthesis of aerobactin); Escherichia coli [Challis 2005]
- 2 ATP + N2-citryl-N6-acetyl-N6-hydroxy-L-lysine + N6-acetyl-N6-hydroxy-L-lysine + H2O -> 2 ADP + 2 phosphate + aerobactin; Escherichia coli, Klebsiella aerogenes, Klebsiella aerogenes 62-1 [Lorenzo de 1986, Appanna 1984, Gross 1985]
- 2 ATP + N2-citryl-N6-acetyl-N6-hydroxy-L-lysine + N6-acetyl-N6-hydroxy-L-lysine + H2O -> 2 ADP + 2 phosphate + aerobactin (the enzyme catalyses the second of two synthase reactions to link N6-acetyl-N6-hydroxy-L-lysine and citrate in biosynthesis of aerobactin. Aerobactin is excreted by cultures of Aerobacter aerogenes 62-I and related strains when growing in an iron-deficient medium); Klebsiella aerogenes, Klebsiella aerogenes 62-1 [Gibson 1969]

Substrates and products:
- 2 ATP + citrate + N6-acetyl-N6-hydroxy-L-lysine + H2O -> 2 ADP + 2 phosphate + N2-citryl-N6-acetyl-N6-hydroxy-L-lysine; Escherichia coli [Challis 2005]

Metals and ions:
- Mg2+ (dependent on); Klebsiella aerogenes [Appanna 1984]

Inhibitors (-):
- N-ethylmaleimide; Klebsiella aerogenes [Appanna 1984]
- p-chloromercuribenzoate; Klebsiella aerogenes [Appanna 1984]

Function:
- malfunction (the precursors Nepsilon-acetyl-Nepsilon-hydroxylysine and Nalpha-citryl-Nepsilon-acetyl-Nepsilon-hydroxylysine are isolated from a strain carrying a 0.3-kiobase-pair deletion in the iucC gene); Escherichia coli [Lorenzo de 1986]

Molecular weight:
- 60000 Da; Escherichia coli [Gross 1985]
- 63000 Da; Escherichia coli [Lorenzo de 1986]

Temperature optimum:
- 37 °C (assay at); Klebsiella aerogenes [Appanna 1984]

Purification:
- partial; Klebsiella aerogenes [Appanna 1984]

Enzyme: EC 6.3.2.39: aerobactin synthase.
Class: Ligases > Forming carbon-nitrogen bonds > Acid—amino-acid ligases (peptide synthases)
Synonyms: aerC, iuacC, iucC
BRENDA pathways: aerobactin biosynthesis
MetaCyc pathways: aerobactin biosynthesis
Protein:
- Klebsiella aerogenes, Klebsiella aerogenes 62-1, Escherichia coli [Appanna 1984, Gibson 1969, Challis 2005, Gross 1985]
- iucC (Q47318); Escherichia coli [Lorenzo de 1986]
Names used:
- aerC; Escherichia coli [Gross 1985]
- iuacC; Escherichia coli [Lorenzo de 1986]
- iucC; Escherichia coli [Challis 2005]

References:
[Lorenzo de 1986] Lorenzo de, V.; Bindereif, A.; Paw, B.H.; Neilands, J.B. Aerobactin biosynthesis and transport genes of plasmid ColV-K30 in Escherichia coli K-12 (1986), J. Bacteriol., 165, 570-578.
[Appanna 1984] Appanna, D.L.; Grundy, B.J.; Szczepan, E.W.; Viswanatha, T. Aerobactin synthesis in a cell-free system of Aerobacter aerogenes 62-1 (1984), Biochim. Biophys. Acta, 801, 437-443.
[Gibson 1969] Gibson, F.; Magrath, D.I. The isolation and characterization of a hydroxamic acid (aerobactin) formed by Aerobacter aerogenes 62-I (1969), Biochim. Biophys. Acta, 192, 175-184.
[Challis 2005] Challis, G.L. A widely distributed bacterial pathway for siderophore biosynthesis independent of nonribosomal peptide synthetases (2005), ChemBioChem, 6, 601-611.
[Gross 1985] Gross, R.; Engelbrecht, F.; Braun, V. Identification of the genes and their polypeptide products responsible for aerobactin synthesis by pColV plasmids (1985), Mol. Gen. Genet., 201, 204-212.